A mathematical model

Compartments: cell_cytoplasm (size 1); extracellular (size 100); cell_periplasm (size 0.25)

Species
- ACCOA: in cell_cytoplasm; initial 0.154743
- ACO: in cell_cytoplasm; initial 0.0321498
- ACP: in cell_cytoplasm; initial 0.0143909
- AKG: in cell_cytoplasm; initial 0.59787
- BPG: in cell_cytoplasm; initial 0.0654106
- CIT: in cell_cytoplasm; initial 0.0895305
- DAP: in cell_cytoplasm; initial 0.437094
- E4P: in cell_cytoplasm; initial 0.1313
- F6P: in cell_cytoplasm; initial 0.261766
- FDP: in cell_cytoplasm; initial 0.281808
- FUM: in cell_cytoplasm; initial 0.213115
- G6P: in cell_cytoplasm; initial 0.86113
- GAP: in cell_cytoplasm; initial 0.117183
- GL6P: in cell_cytoplasm; initial 0.00326165
- GLX: in cell_cytoplasm; initial 0.00881041
- ICIT: in cell_cytoplasm; initial 0.105782
- KDPG: in cell_cytoplasm; initial 0.0868177
- MAL: in cell_cytoplasm; initial 1.03215
- NAD: in cell_cytoplasm; initial 1.41154
- NADH: in cell_cytoplasm; initial 0.158456
- NADP: in cell_cytoplasm; initial 0.167837
- NADPH: in cell_cytoplasm; initial 0.0891628
- OAA: in cell_cytoplasm; initial 0.12784
- PEP: in cell_cytoplasm; initial 0.997038
- PGA2: in cell_cytoplasm; initial 0.378297
- PGA3: in cell_cytoplasm; initial 0.696274
- PGN: in cell_cytoplasm; initial 0.1316
- PYR: in cell_cytoplasm; initial 0.236891
- Q: in cell_cytoplasm; initial 0.326117
- QH2: in cell_cytoplasm; initial 0.673883
- R5P: in cell_cytoplasm; initial 0.106842
- RU5P: in cell_cytoplasm; initial 0.341827
- S7P: in cell_cytoplasm; initial 0.141985
- SUC: in cell_cytoplasm; initial 0.216055
- SUCCOA: in cell_cytoplasm; initial 0.0410878
- X5P: in cell_cytoplasm; initial 0.506018
- ei: in cell_cytoplasm; initial 0.000334013
- eiP: in cell_cytoplasm; initial 0.00638116
- eiia: in cell_cytoplasm; initial 0.0142019
- eiiaP: in cell_cytoplasm; initial 0.480569
- eiicb: in cell_cytoplasm; initial 4.7191e-05
- eiicbP: in cell_cytoplasm; initial 0.000342621
- hpr: in cell_cytoplasm; initial 0.000191212
- hprP: in cell_cytoplasm; initial 0.00525081
- icd: in cell_cytoplasm; initial 0.000542744
- icdP: in cell_cytoplasm; initial 0.0514573
- tal: in cell_cytoplasm; initial 0.00278094
- talC3: in cell_cytoplasm; initial 0.0572191
- tkt: in cell_cytoplasm; initial 0.0138308
- tktC2: in cell_cytoplasm; initial 0.0561692
- ADP: in cell_cytoplasm; initial 0.598315
- AMP: in cell_cytoplasm; initial 0.186253
- ATP: in cell_cytoplasm; initial 2.5722
- CAMP: in cell_cytoplasm; initial 0.923131
- COA: in cell_cytoplasm; initial 0.5; fixed
- HCO3: in cell_cytoplasm; initial 1.4; fixed
- P: in cell_cytoplasm; initial 9.76395
- MG: in cell_cytoplasm; initial 1; fixed
- MgADP: in cell_cytoplasm; initial 0.262683; fixed
- MgATP: in cell_cytoplasm; initial 2.37121; fixed
- MgFDP: in cell_cytoplasm; initial 0.0413815; fixed
- ASP: in cell_cytoplasm; initial 1.17
- CYS: in cell_cytoplasm; initial 0.085; fixed
- MN: in cell_cytoplasm; initial 0.3; fixed
- Hin: in cell_cytoplasm; initial 3.16228e-05; fixed
- H2O: in cell_cytoplasm; initial 1; fixed
- O2: in cell_cytoplasm; initial 0.21; fixed
- FAD: in cell_cytoplasm; initial 0.253914
- FADH2: in cell_cytoplasm; initial 0.746086
- ACE: symbol ACEx; in cell_cytoplasm; initial 0.000186708
- GLCx: in extracellular; initial 0.00633337
- Px: in extracellular; initial 10; fixed
- ACEx: symbol ACEx_0; in extracellular; initial 0.000186687
- Hout: in cell_periplasm; initial 5.37448e-05
- GLCp: in cell_periplasm; initial 0.00403337
- Pp: in cell_periplasm; initial 9.99943
- ACEp: in cell_periplasm; initial 0.000186697
- G3P: in cell_cytoplasm; initial 1
- GLY: in cell_cytoplasm; initial 1
- MCOA: in cell_cytoplasm; initial 1
- LGLU: in cell_cytoplasm; initial 1
- BA: in cell_cytoplasm; initial 1
- 3HP: symbol _3HP; in cell_cytoplasm; initial 0
- MSA: in cell_cytoplasm; initial 0
- 3HPCOA: symbol _3HPCOA; in cell_cytoplasm; initial 0
- AA: in cell_cytoplasm; initial 0
- AACOA: in cell_cytoplasm; initial 0
- AAp: in cell_periplasm; initial 0
- AAx: in extracellular; initial 0
- GLYp: in cell_periplasm; initial 0
- GLYx: in extracellular; initial 217.2
- BAp: in cell_periplasm; initial 0
- BAx: in extracellular; initial 0
- DHA: in cell_cytoplasm; initial 1

Reactions
1. PGI: G6P <=> F6P
   modifiers: PEP (lowers the rate), PGN (lowers the rate)
   rate = cell * Function_for_PGI(F6P, G6P, Keq, KmF6P, KmG6P, KmPEP, PEP, Vmax, PGN, KmPGN)
   with Keq = 0.36, KmF6P = 0.147, KmG6P = 0.28, KmPEP = 1.999, Vmax = 2.32456, KmPGN = 0.515958
2. PFK: ATP + F6P <=> ADP + FDP
   modifiers: PEP (lowers the rate), MgADP (raises the rate), MgATP
   rate = cell * Function_for_PFK(ATP, F6P, FDP, KefrADP, KefrPEP, KeftADP, KeftPEP, Keq, KirADP, KirATP, KirF6P, KirFDP, KitADP, KitATP, KitF6P, KitFDP, KmrADP, KmrATPMg, KmrF6P, KmrFDP, KmtADP, KmtATPMg, KmtF6P, KmtFDP, L0, MgADP, MgATP, PEP, Vmax, Wr, Wt, n)
   with KefrADP = 0.0735264, KefrPEP = 19.98, KeftADP = 9.009, KeftPEP = 0.26026, Keq = 1998, KirADP = 54.945, KirATP = 2.4975e-05, KirF6P = 1.84615, KirFDP = 0.045954, KitADP = 80.08, KitATP = 0.014014, KitF6P = 0.00856856, KitFDP = 50.5505, KmrADP = 0.690009, KmrATPMg = 8.12187e-05, KmrF6P = 2.05205e-05, KmrFDP = 10.01, KmtADP = 2.002, KmtATPMg = 3.34334, KmtF6P = 32.967, KmtFDP = 9.99, L0 = 14.0851, Vmax = 0.185253, Wr = 0.0237041, Wt = 0.146735, n = 4
3. FBA: FDP <=> DAP + GAP
   modifier: PEP (lowers the rate)
   rate = cell * Function_for_FBA(DAP, FDP, GAP, Keq, KmDAP, KmFDP, KmGAP, KmPEP, PEP, Vmax)
   with Keq = 0.18981, KmDAP = 0.13001, KmFDP = 0.12012, KmGAP = 0.13001, KmPEP = 0.5, Vmax = 21.6978
4. TPI: DAP <=> GAP
   rate = cell * Function_for_TPI(DAP, GAP, Keq, KmDAP, KmGAP, Vmax)
   with Keq = 0.270203, KmDAP = 0.01, KmGAP = 1.89301, Vmax = 24.1843
5. GDH: GAP + NAD + P <=> BPG + NADH
   rate = cell * Function_for_GDH(BPG, GAP, Keq, KmBPG, KmGAP, KmNAD, KmNADH, KmP, NAD, NADH, P, Vmax)
   with Keq = 20, KmBPG = 0.2, KmGAP = 2.47265, KmNAD = 0.0110454, KmNADH = 3.69797, KmP = 0.017, Vmax = 8.66573
6. PGK: ADP + BPG <=> ATP + PGA3
   modifiers: MgADP (raises the rate), MgATP (lowers the rate)
   rate = cell * Function_for_PGK(BPG, Keq, KmADPMg, KmATPMg, KmBPG, KmPGA3, MgADP, MgATP, PGA3, Vmax)
   with Keq = 99.9925, KmADPMg = 0.085416, KmATPMg = 3.47737, KmBPG = 0.0113296, KmPGA3 = 2.45722, Vmax = 16.1089
7. GPM: PGA3 <=> PGA2
   rate = cell * Function_for_GPM(Keq, KmPGA2, KmPGA3, PGA2, PGA3, Vmax)
   with Keq = 0.565818, KmPGA2 = 1.9153, KmPGA3 = 0.115, Vmax = 10.9934
8. ENO: PGA2 <=> PEP
   rate = cell * Function_for_ENO(Keq, KmPEP, KmPGA2, PEP, PGA2, Vmax)
   with Keq = 3, KmPEP = 0.1, KmPGA2 = 0.1, Vmax = 11.7189
9. PYK: ADP + PEP => ATP + PYR
   modifiers: FDP (raises the rate), G6P (raises the rate), GL6P (raises the rate), MgADP (raises the rate), MgATP (lowers the rate), R5P (raises the rate), RU5P (raises the rate), S7P (raises the rate), SUCCOA (lowers the rate), X5P (raises the rate)
   rate = cell * Function_for_PYK(ADP, FDP, G6P, GL6P, KefrFDP, KefrG6P, KefrGL6P, KefrR5P, KefrRU5P, KefrS7P, KefrX5P, KeftATP, KeftSUCCOA, KirADP, KirATP, KirPEP, KirPYR, KirPyrATP, KitADP, KitATP, KitPEP, KitPYR, KitPyrATP, KmrADPMg, KmrPEP, KmtADPMg, KmtPEP, L0, MgADP, MgATP, PEP, PYR, R5P, RU5P, S7P, SUCCOA, Vmax, X5P, n)
   with KefrFDP = 0.449149, KefrG6P = 0.158746, KefrGL6P = 0.150482, KefrR5P = 9.33254, KefrRU5P = 1.53591, KefrS7P = 0.0785955, KefrX5P = 0.677374, KeftATP = 3.69117, KeftSUCCOA = 8.26406, KirADP = 0.517585, KirATP = 96.0333, KirPEP = 0.181056, KirPYR = 15.1403, KirPyrATP = 230.781, KitADP = 0.224911, KitATP = 0.039564, KitPEP = 0.465672, KitPYR = 0.2499, KitPyrATP = 11.3691, KmrADPMg = 0.326144, KmrPEP = 5.56368e-07, KmtADPMg = 0.054678, KmtPEP = 0.11475, L0 = 50.4818, Vmax = 0.74716, n = 4
10. ZWF: G6P + NADP <=> GL6P + NADPH
   rate = cell * Function_for_ZWF(G6P, GL6P, KdG6P, KdGL6P, Keq, KmG6P, KmGL6P, KmNADP, KmNADPH, NADP, NADPH, Vmax)
   with KdG6P = 0.192, KdGL6P = 0.02, Keq = 6e+10, KmG6P = 0.118525, KmGL6P = 0.328629, KmNADP = 0.0274, KmNADPH = 0.0168, Vmax = 0.2658
11. PGL: GL6P <=> PGN
   modifier: G6P (lowers the rate)
   rate = cell * Function_for_PGL(G6P, GL6P, Keq, KiG6P, KmGL6P, KmPGN, PGN, Vmax)
   with Keq = 42.7572, KiG6P = 2.0001, KmGL6P = 0.022977, KmPGN = 9.99, Vmax = 11.5967
12. GND: NADP + PGN <=> NADPH + RU5P + HCO3
   modifiers: ATP (lowers the rate), FDP (lowers the rate)
   rate = cell * Function_for_GND(ATP, FDP, HCO3, KdHCO3, KdHCO3NADPH, KdNADP, KdNADPH, KdRu5P, KefATP, KefFbP, KefNADPATP, KefNADPFbP, Keq, KmHCO3, KmNADP, KmNADPH, KmPGN, KmRU5P, NADP, NADPH, PGN, RU5P, Vmax)
   with KdHCO3 = 58.8951, KdHCO3NADPH = 9.7257, KdNADP = 0.116989, KdNADPH = 0.00340034, KdRu5P = 0.0440044, KefATP = 0.0650065, KefFbP = 0.0129987, KefNADPATP = 0.139986, KefNADPFbP = 0.00519948, Keq = 49.962, KmHCO3 = 6.41899, KmNADP = 0.049, KmNADPH = 68.3828, KmPGN = 0.093, KmRU5P = 45.1977, Vmax = 4.08105
13. RPE: RU5P <=> X5P
   rate = cell * Function_for_RPE(Keq, KmRU5P, KmX5P, RU5P, Vmax, X5P)
   with Keq = 1.5015, KmRU5P = 0.872522, KmX5P = 0.893607, Vmax = 6.00103
14. RPI: RU5P <=> R5P
   modifier: E4P (lowers the rate)
   rate = cell * Function_for_RPI(E4P, Keq, KmE4P, KmR5P, KmRU5P, R5P, RU5P, Vmax)
   with Keq = 0.330093, KmE4P = 0.67067, KmR5P = 3.09715, KmRU5P = 4.40263, Vmax = 8
15. X5P_GAP_TKT: tkt + X5P <=> GAP + tktC2
   rate = cell * Function_for_X5P_GAP_TKT(GAP, Keq, X5P, kcat, tkt, tktC2)
   with Keq = 1.001, kcat = 40
16. F6P_E4P_TKT: E4P + tktC2 <=> F6P + tkt
   rate = cell * Function_for_F6P_E4P_TKT(E4P, F6P, Keq, kcat, tkt, tktC2)
   with Keq = 0.5005, kcat = 40.0002
17. S7P_R5P_TKT: R5P + tktC2 <=> S7P + tkt
   rate = cell * Function_for_S7P_R5P_TKT(Keq, R5P, S7P, kcat, tkt, tktC2)
   with Keq = 0.33033, kcat = 199.979
18. F6P_GAP_TAL: GAP + talC3 <=> F6P + tal
   rate = cell * Function_for_F6P_GAP_TAL(F6P, GAP, Keq, kcat, tal, talC3)
   with Keq = 0.11011, kcat = 119.992
19. S7P_E4P_TAL: S7P + tal <=> E4P + talC3
   rate = cell * Function_for_S7P_E4P_TAL(E4P, Keq, S7P, kcat, tal, talC3)
   with Keq = 26.6266, kcat = 99.9991
20. FBP: FDP => F6P + P
   modifiers: AMP (lowers the rate), MG (raises the rate), MgFDP (raises the rate)
   rate = cell * Function_for_FBP(AMP, F6P, FDP, KdFDPMg, KirAMP, KirAMPFDP, KirF6P, KirF6PMg, KirFDP, KirFDPMg, KirFDPMgMg, KirP, KirPF6P, KirPF6PMg, KirPMg, KitAMP, KitAMPFDP, KitF6P, KitF6PMg, KitFDP, KitFDPMg, KitFDPMgMg, KitP, KitPF6P, KitPF6PMg, KitPMg, KmrFDP, KmrMg, KmtFDP, KmtMg, L0, MG, MgFDP, P, Vmax, n)
   with KirAMP = 0.00122122, KirAMPFDP = 0.256256, KirF6P = 1.12112, KirF6PMg = 0.384615, KirFDP = 1.35327, KirFDPMg = 0.75924, KirFDPMgMg = 0.356356, KirP = 3.16316, KirPF6P = 6.60538, KirPF6PMg = 48.4484, KirPMg = 0.856, KitAMP = 0.000255, KitAMPFDP = 690, KitF6P = 0.304, KitF6PMg = 315, KitFDP = 0.043101, KitFDPMg = 0.00642, KitFDPMgMg = 100, KitP = 0.642, KitPF6P = 0.00689, KitPF6PMg = 16.5, KitPMg = 539, KmrFDP = 0.0636141, KmrMg = 0.039039, KmtFDP = 1e-05, KmtMg = 55.055, L0 = 0.000815, Vmax = 0.215583, n = 4
21. PPC: PEP + HCO3 <=> OAA + P
   modifiers: ACCOA (raises the rate), CIT (lowers the rate), FDP (raises the rate), FUM (lowers the rate), MAL (lowers the rate), SUC (lowers the rate), ASP, CYS (raises the rate)
   rate = cell * Function_for_PPC(ACCOA, ASP, CIT, CYS, FDP, FUM, HCO3, KdrOAA, KdrPEP, KdtOAA, KdtPEP, KefrACCOA, KefrASP, KefrCIT, KefrCYS, KefrFDP, KefrFDPACCOA, KefrFUM, KefrMAL, KefrSUC, KeftACCOA, KeftASP, KeftCIT, KeftCYS, KeftFDP, KeftFDPACCOA, KeftFUM, KeftMAL, KeftSUC, Keq, KmrHCO3, KmrOAA, KmrP, KmrPEP, KmtHCO3, KmtOAA, KmtP, KmtPEP, L0, MAL, OAA, P, PEP, SUC, Vmax, n)
   with KdrOAA = 4.35404, KdrPEP = 655.591, KdtOAA = 17.9127, KdtPEP = 0.0121991, KefrACCOA = 0.140029, KefrASP = 0.389183, KefrCIT = 34.4277, KefrCYS = 0.000448843, KefrFDP = 9.99126, KefrFDPACCOA = 0.0156251, KefrFUM = 2.7475, KefrMAL = 0.23002, KefrSUC = 22.9834, KeftACCOA = 1.27598, KeftASP = 27.4729, KeftCIT = 0.521945, KeftCYS = 0.977374, KeftFDP = 13.2064, KeftFDPACCOA = 47.7563, KeftFUM = 9.76119, KeftMAL = 0.737283, KeftSUC = 107.18, Keq = 149.705, KmrHCO3 = 0.00219811, KmrOAA = 13.0469, KmrP = 0.663356, KmrPEP = 3.20089, KmtHCO3 = 0.00220031, KmtOAA = 6.80995, KmtP = 0.285131, KmtPEP = 5.12497, L0 = 6.37209e-06, Vmax = 21.439, n = 4.00319
22. PCK: ATP + OAA <=> ADP + PEP + HCO3
   modifiers: MgADP (lowers the rate), MgATP (raises the rate)
   rate = cell * Function_for_PCK(ADP, HCO3, Keq, KmADP, KmATP, KmHCO3, KmOAA, KmPEP, MgADP, MgATP, OAA, PEP, Vmax)
   with Keq = 1.88166, KmADP = 0.04997, KmATP = 0.0600418, KmHCO3 = 2.6319, KmOAA = 0.66966, KmPEP = 0.0699833, Vmax = 8.08777
23. PPS: ATP + PYR <=> AMP + PEP + P
   modifiers: ADP (lowers the rate), AKG (lowers the rate), OAA (lowers the rate), MG (raises the rate), MgADP (raises the rate), MgATP
   rate = cell * Function_for_PPS(ADP, AKG, AMP, ATP, KdADPMg, KdAMP, KdATPMg, KdATPMgPPS, KdMg, KdP, KdPEP, KdPYR, KefADP, KefAKG, KefATP, KefOAA, Keq, KmAMP, KmATPMg, KmP, KmPEP, KmPYR, MG, MgADP, MgATP, OAA, P, PEP, PYR, Vmax, W, alpha)
   with KdAMP = 1480, KdATPMgPPS = 0.0549, KdMg = 36.9, KdP = 346, KdPEP = 95.7, KdPYR = 2740, KefADP = 0.0283, KefAKG = 0.274, KefATP = 0.000628, KefOAA = 0.796, Keq = 200000, KmAMP = 0.000384, KmATPMg = 0.0549, KmP = 84.4, KmPEP = 20.7, KmPYR = 0.229, Vmax = 0.0163772, W = 10, alpha = 38900
24. MAE: MAL + NAD => NADH + PYR + HCO3
   modifiers: ATP (lowers the rate), ACCOA (lowers the rate), COA (raises the rate), MG (raises the rate), ASP (raises the rate), MN (lowers the rate)
   rate = cell * Function_for_MAD(ACCOA, ASP, ATP, COA, KefrACCOA, KefrASP, KefrATP, KefrCOA, KeftACCOA, KeftASP, KeftATP, KeftCOA, KirNAD, KitNAD, KmrMAL, KmrMg, KmrMn, KmrNAD, KmtMAL, KmtMg, KmtMn, KmtNAD, L0, MAL, MG, MN, NAD, Vmax, n)
   with KefrACCOA = 1.83336, KefrASP = 0.362142, KefrATP = 88.9752, KefrCOA = 0.268, KeftACCOA = 0.197, KeftASP = 0.583, KeftATP = 0.26, KeftCOA = 0.268, KirNAD = 0.636457, KitNAD = 0.990398, KmrMAL = 0.212913, KmrMg = 0.191871, KmrMn = 0.272568, KmrNAD = 1.36636, KmtMAL = 0.093, KmtMg = 2.37681, KmtMn = 0.410198, KmtNAD = 0.108, L0 = 19.9, Vmax = 6.64269, n = 4
25. PDH: COA + NAD + PYR <=> ACCOA + NADH + HCO3
   rate = cell * Function_for_PDH(ACCOA, COA, HCO3, Keq, KmACCOA, KmCOA, KmHCO3, KmNAD, KmNADH, KmPYR, NAD, NADH, PYR, Vmax)
   with Keq = 3138.16, KmACCOA = 10.174, KmCOA = 0.00500461, KmHCO3 = 0.00545112, KmNAD = 0.00999, KmNADH = 6.63512, KmPYR = 2, Vmax = 961.706
26. GLT: ACCOA + OAA <=> CIT + COA
   modifiers: ATP (lowers the rate), AKG (lowers the rate), NADH (lowers the rate)
   rate = cell * Function_for_GLT(ACCOA, AKG, ATP, CIT, COA, KdACCOA0, KdcsCIT, KdcsCOA, KdcsOAA, Keq, Ki1AKG, Ki1NADH, Ki2AKG, Ki2NADH, KiATP, KmACCOA0, KmOAA0, KmcsCIT, KmcsCOA, NADH, OAA, Vmax)
   with KdACCOA0 = 0.699309, KdcsCIT = 7.38128, KdcsCOA = 0.00174282, KdcsOAA = 0.154601, Keq = 83067.1, Ki1AKG = 0.0150083, Ki1NADH = 0.000330313, Ki2AKG = 0.256252, Ki2NADH = 0.0504, KiATP = 0.579939, KmACCOA0 = 0.119974, KmOAA0 = 0.00123458, KmcsCIT = 1.15715, KmcsCOA = 9.6344e-05, Vmax = 57.0584
27. ACN_1: CIT <=> ACO
   modifier: ICIT (lowers the rate)
   rate = cell * Function_for_ACN_1(ACO, CIT, ICIT, Keq, KmACO_ACN, KmCIT_ACN, KmICIT_ACN, Vmax)
   with Keq = 0.384503, Vmax = 9.72413
28. ACN_2: ACO <=> ICIT
   modifier: CIT (lowers the rate)
   rate = cell * Function_for_ACN_2(ACO, CIT, ICIT, Keq, KmACO_ACN, KmCIT_ACN, KmICIT_ACN, Vmax)
   with Keq = 3.49183, Vmax = 9.86571
29. ICD: ICIT + NADP <=> AKG + NADPH + HCO3
   modifier: icd (raises the rate)
   rate = cell * Function_for_ICD(AKG, ICIT, Keq, KmAKG, KmICIT, KmNADP, KmNADPH, NADP, NADPH, icd, kcat)
   with Keq = 28.1631, KmAKG = 0.038038, KmICIT = 0.010989, KmNADP = 0.005994, KmNADPH = 0.000683333, kcat = 2461.97
30. LPD: COA + AKG + NAD => NADH + SUCCOA + HCO3
   rate = cell * Function_for_LPD(AKG, COA, KdAKG, KmAKG, KmCOA, KmNAD, NAD, Vmax, alpha)
   with KdAKG = 14.9386, KmAKG = 0.020002, KmCOA = 0.0760076, KmNAD = 0.0980098, Vmax = 0.0684413, alpha = 16.4304
31. SK: ADP + SUCCOA + P <=> ATP + COA + SUC
   rate = cell * Function_for_SK(ADP, ATP, COA, Keq, KmADP, KmATP, KmCOA, KmP, KmSUC, KmSUCCOA, P, SUC, SUCCOA, Vmax)
   with Keq = 1.15994, KmADP = 0.00868475, KmATP = 0.102321, KmCOA = 0.255019, KmP = 0.914709, KmSUC = 0.800744, KmSUCCOA = 0.0085, Vmax = 76.8163
32. SDH: FAD + SUC <=> FUM + FADH2
   rate = cell * Function_for_SDH(FUM, KefFUM, KefSUC, Keq, KmFUM, KmQ, KmQH2, KmSUC, FAD, FADH2, SUC, Vmax)
   with KefFUM = 0.067048, KefSUC = 0.0322425, Keq = 2250, KmFUM = 1.36019, KmQ = 0.00160718, KmQH2 = 0.00611663, KmSUC = 0.805727, Vmax = 1.56184
33. FUMA: FUM <=> MAL
   rate = cell * Function_for_FUMA(FUM, Keq, KmFUM, KmMAL, MAL, Vmax)
   with Keq = 4.99966, KmFUM = 0.6, KmMAL = 0.7, Vmax = 53.3414
34. MQO: MAL + Q <=> OAA + QH2
   rate = cell * Function_for_MQO(Keq, KmMAL, KmOAA, KmQ, KmQH2, MAL, OAA, Q, QH2, Vmax)
   with Keq = 9, KmMAL = 0.435, KmOAA = 75.8036, KmQ = 0.0414, KmQH2 = 8.77942, Vmax = 4.62283
35. MDH: QH2 + OAA <=> MAL + Q
   modifiers: NAD (lowers the rate), NADH (raises the rate)
   rate = cell * Function_for_MDH(Keq, KiNAD, KiNADH, KiOAA, KmMAL, KmNAD, KmNADH, KmOAA, MAL, NAD, NADH, OAA, Vmax)
   with Keq = 100000, KiNAD = 0.0233122, KiNADH = 0.000196981, KiOAA = 2.46446, KmMAL = 0.86, KmNAD = 0.64, KmNADH = 0.003, KmOAA = 0.001, Vmax = 6.11492
36. ACEA: ICIT <=> GLX + SUC
   modifiers: PEP (lowers the rate), PGA3 (lowers the rate)
   rate = cell * Function_for_ACEA(GLX, ICIT, KdICITsuc, KdPEP, KdPEPglx, KdPEPicit, KdPGA3, KdSUC, Keq, KmGLX, KmICIT, KmSUC, PEP, PGA3, SUC, Vmax)
   with KdICITsuc = 0.00489074, KdPEP = 1.05105, KdPEPglx = 0.0358555, KdPEPicit = 0.164263, KdPGA3 = 0.8, KdSUC = 0.53053, Keq = 8.8088, KmGLX = 0.13013, KmICIT = 0.063063, KmSUC = 0.58941, Vmax = 1.52595
37. ACEB: ACCOA + GLX <=> COA + MAL
   rate = cell * Function_for_ACEB(ACCOA, COA, GLX, Keq, KmACCOA, KmCOA, KmGLX, KmMAL, MAL, Vmax)
   with Keq = 230000, KmACCOA = 0.009, KmCOA = 10.5652, KmGLX = 0.021, KmMAL = 15.0572, Vmax = 0.352769
38. ACEK_1: ATP + icd <=> ADP + icdP
   rate = cell * Function_for_ACEK_1(ADP, ATP, Keq, icd, icdP, k)
   with Keq = 888, k = 1.25457
39. ACEK_2: icdP <=> icd + P
   rate = cell * Function_for_ACEK_2(Keq, P, icd, icdP, k)
   with Keq = 400, k = 0.0332
40. EDD: PGN <=> KDPG
   rate = cell * Function_for_EDD(KDPG, Keq, KmKDPG, KmPGN, PGN, Vmax)
   with Keq = 1000, KmKDPG = 0.318316, KmPGN = 0.6, Vmax = 0.111359
41. EDA: KDPG <=> GAP + PYR
   rate = cell * Function_for_EDA(GAP, KDPG, Keq, KmGAP, KmKDPG, KmPYR, PYR, Vmax)
   with Keq = 0.5, KmGAP = 86.678, KmKDPG = 0.06, KmPYR = 10, Vmax = 0.0775241
42. NDHI: NADH + Q + 4 Hin <=> NAD + QH2 + 4 Hout
   modifiers: Hin, Hout
   rate = Function_for_NDH1(Vmax, Hin, Hout, NADH, Q, NAD, QH2, KeqNDH)
   with Vmax = 23.0735
43. PNT: NAD + NADPH <=> NADH + NADP
   rate = cell * Function_for_PNT(Keq, NAD, NADH, NADP, NADPH, k)
   with Keq = 0.181891, k = 2.49441
44. ADK: AMP + ATP <=> 2 ADP
   rate = cell * Function_for_ADK(ADP, AMP, ATP, Keq, k)
   with Keq = 0.962758, k = 0.242256
45. ATP_SYN: ADP + P + 4 Hout <=> ATP + 4 Hin
   modifiers: Hin, Hout
   rate = Function_for_ATP_SYN(Vmax, Hin, Hout, ADP, P, ATP, Keq)
   with Vmax = 108.733, Keq = 49.8315
46. CYA: ATP <=> CAMP + 2 P
   modifier: eiiaP (raises the rate)
   rate = cell * Function_for_CYA(ATP, CAMP, Keq, P, k, eiiaP, KaeiiaP)
   with Keq = 2591.19, k = 0.00414418, KaeiiaP = 0.180981
47. DOS: CAMP <=> AMP
   rate = cell * Function_for_DOS(AMP, CAMP, Keq, k)
   with Keq = 674.242, k = 0.00828
48. ACK: ACP + ADP <=> ACE + ATP
   rate = cell * Function_for_ACK(ACEx, ACP, ADP, ATP, Keq, KmACE, KmACP, KmADP, KmATP, Vmax, cell)
   with Keq = 174, KmACE = 7, KmACP = 0.16, KmADP = 0.5, KmATP = 0.07, Vmax = 7.23
49. ACS: ACE + ATP + COA => ACCOA + AMP + 2 P
   rate = cell * Function_for_ACS(ACEx, ATP, COA, KmACE, KmATP, KmCOA, Vmax, cell)
   with KmACE = 0.07, KmATP = 0.1, KmCOA = 0.01, Vmax = 7.3
50. PTA: ACCOA + P <=> COA + ACP
   rate = cell * Function_for_PTA(ACCOA, ACP, COA, Keq, KiACCOA, KiACP, KiCOA, KiP, KmACP, KmP, P, Vmax)
   with Keq = 0.0053952, KiACCOA = 0.2, KiACP = 0.2, KiCOA = 0.029, KiP = 13.54, KmACP = 0.7, KmP = 6.1, Vmax = 2.7
51. PTS_0: ei + PEP <=> eiP + PYR
   rate = cell * Function_for_PTS_0(KmPEP, KmPYR, PEP, PYR, ei, eiP, kF, kR)
   with KmPEP = 0.6, KmPYR = 1, kF = 12000, kR = 8000
52. PTS_1: hpr + eiP <=> hprP + ei
   rate = cell * (k1 * hpr * eiP - k2 * hprP * ei)
   with k1 = 200000, k2 = 8000
53. PTS_2: eiia + hprP <=> eiiaP + hpr
   rate = cell * (k1 * eiia * hprP - k2 * eiiaP * hpr)
   with k1 = 61000, k2 = 47000
54. PTS_3: eiicb + eiiaP <=> eiicbP + eiia
   rate = cell * (k1 * eiicb * eiiaP - k2 * eiicbP * eiia)
   with k1 = 11000, k2 = 4000
55. PTS_4: GLCp + eiicbP <=> G6P + eiicb
   rate = Function_for_PTS_4(G6P, GLCp, KmG6P, KmGLC, cell, eiicb, eiicbP, kF, kR)
   with KmG6P = 2125.91, KmGLC = 0.02, kF = 4000, kR = 1e-05
56. _GLC_FEED: (nothing) => GLCx
   rate = extracellular * Function_for_GLC_FEED(FEED, cell, extracellular)
57. CYTBO: 2 QH2 + 8 Hin + O2 <=> 2 Q + 8 Hout + 2 H2O
   modifiers: Hin, Hout
   rate = Function_for_CYTBO(Vmax, Hin, Hout, Keq, O2, QH2, Q)
   with Vmax = 8.54045, Keq = 12.067
58. SQR: FADH2 + Q <=> FAD + QH2
   rate = cell * Function_for_SQR(FADH2, Q, FAD, QH2, Keq, Vmax)
   with Keq = 0.94033, Vmax = 3.41617
59. NDHII: NADH + Q <=> NAD + QH2
   rate = cell * Function_for_NDH2(Vmax, NADH, Q, NAD, QH2, KeqNDH)
   with Vmax = 30.8306
60. GROWTH: 116 G6P + 204 E4P + 845 PGA3 + 1010 OAA + 610 AKG + 1601 PYR + 507 R5P + 293 PEP + 73 GAP + 40 F6P + 10169 NADPH + 2118 ACCOA + 2004 NAD + 30508 ATP => 10169 NADP + 2118 COA + 2004 NADH + 30508 ADP + 30508 P
   rate = cell * Function_for_GROWTH(Vmax, G6P, E4P, PGA3, OAA, AKG, PYR, R5P, PEP, GAP, F6P, NADPH, ACCOA, NAD, ATP, KmG6P, KmE4P, KmPGA3, KmOAA, KmAKG, KmPYR, KmR5P, KmPEP, KmGAP, KmF6P, KmNADPH, KmACCOA, KmNAD, KmATP)
   with Vmax = 9.74137, KmG6P = 1.20911, KmE4P = 1.63298, KmPGA3 = 0.0764619, KmOAA = 0.0248351, KmAKG = 5.11989, KmPYR = 0.00463904, KmR5P = 0.021234, KmPEP = 0.457734, KmGAP = 0.024854, KmF6P = 0.366423, KmNADPH = 3.59774, KmACCOA = 0.0494404, KmNAD = 2.82239, KmATP = 0.0468266
61. ATP_MAINTENANCE: ATP <=> ADP + P
   rate = cell * Function_for_ATP_MAINTENANCE(Vmax, ADP, P, ATP, Keq)
   with Vmax = 1.30166, Keq = 3.63369
62. XCH_GLC: GLCx <=> GLCp
   rate = Function_for_XCH_RMM(Vmax, GLCx, GLCp, Km)
   with Vmax = 100, Km = 10
63. PIT: Pp + Hout <=> P + Hin
   modifiers: Hout, Hin
   rate = Function_for_PIT(Vmax, Hout, Hin, Pp, KmPp, Kr, P, KmP)
   with Vmax = 7.146, KmPp = 0.025, Kr = 0.1, KmP = 12.18
64. XCH_P: Px <=> Pp
   rate = Function_for_XCH_RMM(Vmax, Px, Pp, Km)
   with Vmax = 100, Km = 10
65. XCH_ACE1: ACE <=> ACEp
   rate = Function_for_XCH_RMM(Vmax, ACEx, ACEp, Km)
   with Vmax = 100, Km = 10
66. _ACE_OUT: ACEx => (nothing)
   rate = extracellular * k1 * ACEx_0
   with k1 = 0
67. XCH_ACE2: ACEp <=> ACEx
   rate = Function_for_XCH_RMM(Vmax, ACEp, ACEx_0, Km)
   with Vmax = 100, Km = 10
68. GL6P_HYDROLYSIS: GL6P <=> PGN
   rate = cell * Function_for_GL6P_HYDROLYSIS(KGl6Phydrol, GL6P, PGN, KeqGl6Phydrol)
   with KGl6Phydrol = 0.000167, KeqGl6Phydrol = 42.8
69. _1_1_G3pD: DAP + NADPH <=> G3P + NADP
   rate = cell * Function_for__1_1_G3pD(Vmax, DAP, NADPH, G3P, NADP, Keq, Kma, Kmb, Kmp, Kmq)
   with Vmax = 0.03095, Keq = 900, Kma = 0.18, Kmb = 0.0034, Kmp = 0.03, Kmq = 0.165
70. _1_2_G3pP: G3P => GLY + P
   rate = cell * Henri_Michaelis_Menten__irreversible(G3P, Km, V)
   with Km = 2.9, V = 0.7741
71. _1_3_GlyK: ATP + GLY => ADP + G3P
   rate = cell * Function_for__1_3_GlyK(Vmax, ATP, GLY, Kia, Kmb, Km)
   with Vmax = 0.2052, Kia = 0.086, Kmb = 0.0054, Km = 0.0081
72. _2_1_SynthDAP: DAP => (nothing)
   rate = cell * k1 * DAP
   with k1 = 0.0200643
73. _1_4_AccC: ACCOA + ATP => MCOA + ADP
   rate = cell * Function_for__1_4_AccC(Vmax, ACCOA, Kma, MCOA, Kip, ATP, Kmb)
   with Vmax = 0.5713, Kma = 0.018, Kip = 0.07, Kmb = 0.06

This is Oliveira2020 - Malonyl-CoA pathway for Acrylic Acid production from glycerol (BioModels MODEL2010040007).



Malonyl-CoA pathway for Acrylic Acid production from glycerol. (part 1 of 2)